abhydrolase domain-containing protein 1/3
KEGG ortholog K13696
Symbol: ABHD1_3

Functional classification:
  KEGG Orthology (KO) > Not Included in Pathway or Brite > Poorly characterized > General function prediction only

Genes in model organisms:
  Homo sapiens (human): ABHD3, ABHD1
  Mus musculus (house mouse): Abhd3, Abhd1
  Drosophila melanogaster (fruit fly): Hydr1
  Caenorhabditis elegans (nematode): abhd-3.2, abhd-3.1
  Rattus norvegicus (rat): Abhd3, Abhd1
  Danio rerio (zebrafish): abhd3

References:
  Long JZ et al. Metabolomics annotates ABHD3 as a physiologic regulator of medium-chain phospholipids. Nat Chem Biol 7:763-5 (2011) doi:10.1038/nchembio.659
